Icosl: innate immunity interactions
Curated in InnateDB. Organism: Mus musculus.

- Icosl interacts with Icos (physical association; Icos rna). imaging technique, fibroblast, kidney, PMID 10617205
- Stat4 interacts with Icosl (transcriptional regulation; Icosl dna). chromatin immunoprecipitation array, CD4-positive helper T cell, PMID 19710469